Pathway: L-lysine biosynthesis via DAP pathway
Organism: Variovorax paradoxus (strain S110)

Class: Amino-acid biosynthesis

Sub-pathway: LL-2,6-diaminopimelate from (S)-tetrahydrodipicolinate (succinylase route)
Step 1 of 3: 2,3,4,5-tetrahydropyridine-2,6-dicarboxylate N-succinyltransferase, gene dapD (Vapar_2719), UniProt C5CLT4, EC 2.3.1.117
  (S)-2,3,4,5-tetrahydrodipicolinate + succinyl-CoA + H2O = (S)-2-succinylamino-6-oxoheptanedioate + CoA [RHEA:17325]
  Location: Cytoplasm
  Evidence for the pathway: by sequence model
Step 3 of 3: Succinyl-diaminopimelate desuccinylase, gene dapE (Vapar_2717), UniProt C5CLT2, EC 3.5.1.18
  N-succinyl-(2S,6S)-2,6-diaminopimelate + H2O = (2S,6S)-2,6-diaminopimelate + succinate [RHEA:22608]
  Cofactors: Zn(2+), Co(2+)
  Function: Catalyzes the hydrolysis of N-succinyl-L,L-diaminopimelic acid (SDAP), forming succinate and LL-2,6-diaminopimelate (DAP), an intermediate involved in the bacterial biosynthesis of lysine and meso-diaminopimelic acid, an essential component of bacterial cell walls.
  Evidence for the pathway: by sequence model

Sub-pathway: DL-2,6-diaminopimelate from LL-2,6-diaminopimelate
Step 1 of 1: Diaminopimelate epimerase, gene dapF (Vapar_0899), UniProt C5CND4, EC 5.1.1.7
  (2S,6S)-2,6-diaminopimelate = meso-2,6-diaminopimelate [RHEA:15393]
  Location: Cytoplasm
  Evidence for the pathway: by sequence model
